1-hexadecanoyl-2-(4Z,7Z,10Z,13Z,16Z,19Z-docosahexaenoyl)-sn-glycerol + CDP-choline = 1-hexadecanoyl-2-(4Z,7Z,10Z,13Z,16Z,19Z-docosahexaenoyl)-sn-glycero-3-phosphocholine + CMP + H(+)
Rhea reaction RHEA:54332

Participants:
- 1-hexadecanoyl-2-(4Z,7Z,10Z,13Z,16Z,19Z-docosahexaenoyl)-sn-glycerol [1-palmitoyl-2-[(4Z,7Z,10Z,13Z,16Z,19Z)-docosahexaenoyl]-sn-glycerol]: CHEBI:82949; formula C41H68O5, charge 0; SMILES CC/C=C\C/C=C\C/C=C\C/C=C\C/C=C\C/C=C\CCC(=O)O[C@@H](CO)COC(=O)CCCCCCCCCCCCCCC
- CDP-choline [CDP-choline(1−)]: CHEBI:58779; formula C14H25N4O11P2, charge -1; SMILES C[N+](C)(C)CCOP(=O)([O-])OP(=O)([O-])OC[C@H]1O[C@@H](n2ccc(N)nc2=O)[C@H](O)[C@@H]1O
- 1-hexadecanoyl-2-(4Z,7Z,10Z,13Z,16Z,19Z-docosahexaenoyl)-sn-glycero-3-phosphocholine: CHEBI:74963; formula C46H80NO8P, charge 0; SMILES CC/C=C\C/C=C\C/C=C\C/C=C\C/C=C\C/C=C\CCC(=O)O[C@H](COC(=O)CCCCCCCCCCCCCCC)COP(=O)([O-])OCC[N+](C)(C)C
- CMP [cytidine 5'-monophosphate(2−)]: CHEBI:60377; formula C9H12N3O8P, charge -2; SMILES Nc1ccn([C@@H]2O[C@H](COP(=O)([O-])[O-])[C@@H](O)[C@H]2O)c(=O)n1
- H(+) [hydron]: CHEBI:15378; formula H, charge 1; SMILES [H+]
Reaction SMILES (left to right): CC/C=C\C/C=C\C/C=C\C/C=C\C/C=C\C/C=C\CCC(=O)O[C@@H](CO)COC(=O)CCCCCCCCCCCCCCC.C[N+](C)(C)CCOP(=O)([O-])OP(=O)([O-])OC[C@H]1O[C@@H](N2C=CC(N)=NC2=O)[C@H](O)[C@@H]1O>>CC/C=C\C/C=C\C/C=C\C/C=C\C/C=C\C/C=C\CCC(=O)O[C@H](COC(=O)CCCCCCCCCCCCCCC)COP(=O)([O-])OCC[N+](C)(C)C.NC1=NC(=O)N([C@@H]2O[C@H](COP(=O)([O-])[O-])[C@@H](O)[C@H]2O)C=C1.[H+]
Status: approved, chemically balanced.
Gene Ontology function: GO:0004142 diacylglycerol cholinephosphotransferase activity
Specific form of: CDP-choline + a 1,2-diacyl-sn-glycerol = a 1,2-diacyl-sn-glycero-3-phosphocholine + CMP + H(+) (RHEA:32939)

Enzymes curated in Swiss-Prot (13 proteins, 8 organisms):
- Homo sapiens (Human): CHPT1, Cholinephosphotransferase 1 (Q8WUD6; physiological direction left-to-right; experimental; PMID:10893425); CEPT1, Choline/ethanolaminephosphotransferase 1 (Q9Y6K0; physiological direction left-to-right; experimental; PMID:10191259)
- Bos taurus (Bovine): CHPT1, Cholinephosphotransferase 1 (Q1LZE6; physiological direction left-to-right; by similarity)
- Danio rerio (Zebrafish) (Brachydanio rerio): chpt1, Cholinephosphotransferase 1 (Q7ZW02; physiological direction left-to-right; by similarity)
- Gallus gallus (Chicken): CHPT1, Cholinephosphotransferase 1 (Q5ZHQ5; physiological direction left-to-right; by similarity); CEPT1, Choline/ethanolaminephosphotransferase 1 (Q5ZKD1; physiological direction left-to-right; by similarity)
- Mus musculus (Mouse): Cept1, Choline/ethanolaminephosphotransferase 1 (Q8BGS7; physiological direction left-to-right; by similarity); Chpt1, Cholinephosphotransferase 1 (Q8C025; physiological direction left-to-right; by similarity)
- Rattus norvegicus (Rat): Chpt1, Cholinephosphotransferase 1 (Q66H21; physiological direction left-to-right; by similarity); Cept1, Choline/ethanolaminephosphotransferase 1 (Q6AXM5; physiological direction left-to-right; by similarity)
- Xenopus laevis (African clawed frog): chpt1, Cholinephosphotransferase 1 (Q4KLV1; physiological direction left-to-right; by similarity); cept1, Choline/ethanolaminephosphotransferase 1 (Q7ZYQ3; physiological direction left-to-right; by similarity)
- Xenopus tropicalis (Western clawed frog) (Silurana tropicalis): cept1, Choline/ethanolaminephosphotransferase 1 (Q28H54; physiological direction left-to-right; by similarity)

Literature: PMID:10191259, PMID:10893425
